CTP biosynthesis via de novo pathway in Bacillus cereus (strain 03BB102)

Class: Pyrimidine metabolism

Sub-pathway: CTP from UDP
Step 2 of 2: CTP synthase, gene pyrG (BCA_5488), UniProt C1F0R6, EC 6.3.4.2
  UTP + L-glutamine + ATP + H2O = CTP + L-glutamate + ADP + phosphate + 2 H(+) [RHEA:26426]
  L-glutamine + H2O = L-glutamate + NH4(+) [RHEA:15889]
  UTP + NH4(+) + ATP = CTP + ADP + phosphate + 2 H(+) [RHEA:16597]
  Regulation: Allosterically activated by GTP, when glutamine is the substrate; GTP has no effect on the reaction when ammonia is the substrate. The allosteric effector GTP functions by stabilizing the protein conformation that binds the tetrahedral intermediate(s) formed during glutamine hydrolysis. Inhibited by the product CTP, via allosteric rather than competitive inhibition.
  Evidence for the pathway: by sequence model
